MNXR199993: reaction in the MetaNetX namespace

Reaction: diphosphate + (4E)-2-methyl-6-methylidenenona-2,4-dienyl-quinolinone B = dimethylallyl diphosphate + yaequinolone E
Mass and charge balanced.

The same reaction in each source database:
- MetaCyc RXN-23356: yaequinolone E + prenyl diphosphate => (4E)-2-methyl-6-methylidenenona-2,4-dienyl-quinolinone B + diphosphate
